OptFlux repository model iCyn731: Biotin metabolism
Organism: an organism that the file does not name
3 reactions and 3 genes.
The model file names no subsystems; reactions are grouped by the subsystem or pathway that their identifiers have in BiGG, VMH, KEGG or MetaCyc, so a group may be only a fragment of its pathway.

1. Biotin:CoA ligase (AMP-forming), EC 6.3.4.15
   H+ + ATP + BIOT -> PPi + Biotinyl-5-AMP  (cytosol)
   Genes: Cyan7425_3253

2. 7,8-Diaminononanoate:carbon-dioxide cyclo-ligase, EC 6.3.3.3
   ATP + CO2 + 7-8-Diaminononanoate -> 3 H+ + ADP + Phosphate + Dethiobiotin  (cytosol)
   Genes: Cyan7425_1373

3. 6-Carboxyhexanoyl-CoA:L-alanine C-carboxyhexanoyltransferase, EC 2.3.1.47
   L-Alanine + H+ + Pimeloyl-CoA <-> CoA + CO2 + 8-Amino-7-oxononanoate  (cytosol)
   Genes: Cyan7425_0484